3-Geranylgeranylindole (cpd31166) in ModelSEED biochemistry

formula C28H39N, charge 0, mass 389.3083; SMILES CC(C)=CCC/C(C)=C/CC/C(C)=C/CC/C(C)=C/Cc1c[nH]c2ccccc12; InChIKey NABXYEMKOPGTET-XKFYHEJLSA-N

Synonyms: 1H-Indole, 3-(3,7,11,15-tetramethylhexadeca-2,6,10,14-tetraenyl)-; 3-(Geranylgeranyl)indole; 3-(geranylgeranyl)indole; 3-[(2E,6E,10E)-3,7,11,15-tetramethylhexadeca-2,6,10,14-tetraenyl]-1H-indole

KEGG C20525; MetaCyc CPD-16736

Formed in:
- Geranylgeranyl diphosphate + Indoleglycerol phosphate => PPi + Glyceraldehyde3-phosphate + 3-Geranylgeranylindole (rxn40172)
Consumed in:
- NADPH + O2 + H+ + 3-Geranylgeranylindole => H2O + NADP + 10,11-Epoxy-3-geranylgeranylindole (rxn40173)